Organism: Xanthomonas campestris pv. campestris (strain ATCC 33913 / DSM 3586 / NCPPB 528 / LMG 568 / P 25)

Sub-pathway: nicotinate D-ribonucleotide from nicotinate
Step 1 of 1: Nicotinate phosphoribosyltransferase, gene pncB (XCC0681), UniProt Q8PCP3, EC 6.3.4.21
  5-phospho-alpha-D-ribose 1-diphosphate + nicotinate + ATP + H2O = nicotinate beta-D-ribonucleotide + ADP + phosphate + diphosphate [RHEA:36163]
  Function: Catalyzes the synthesis of beta-nicotinate D-ribonucleotide from nicotinate and 5-phospho-D-ribose 1-phosphate at the expense of ATP.
  Evidence for the pathway: by sequence model

Sub-pathway: quinolinate from L-kynurenine
Step 1 of 3: Kynurenine 3-monooxygenase, gene kmo (XCC1552), UniProt Q8PAD3, EC 1.14.13.9
  L-kynurenine + NADPH + O2 + H(+) = 3-hydroxy-L-kynurenine + NADP(+) + H2O [RHEA:20545]
  Cofactors: FAD
  Evidence for the pathway: by sequence model
Step 2 of 3: Kynureninase, gene kynU (XCC1553), UniProt Q8PAD2, EC 3.7.1.3
  L-kynurenine + H2O = anthranilate + L-alanine + H(+) [RHEA:16813]
  3-hydroxy-L-kynurenine + H2O = 3-hydroxyanthranilate + L-alanine + H(+) [RHEA:25143]
  Cofactors: pyridoxal 5'-phosphate
  Function: Catalyzes the cleavage of L-kynurenine (L-Kyn) and L-3-hydroxykynurenine (L-3OHKyn) into anthranilic acid (AA) and 3-hydroxyanthranilic acid (3-OHAA), respectively.
  Evidence for the pathway: by sequence model
Step 3 of 3: 3-hydroxyanthranilate 3,4-dioxygenase, gene nbaC (XCC1555), UniProt Q8PAD0, EC 1.13.11.6
  3-hydroxyanthranilate + O2 = (2Z,4Z)-2-amino-3-carboxymuconate 6-semialdehyde [RHEA:17953]
  Cofactors: Fe(2+)
  Function: Catalyzes the oxidative ring opening of 3-hydroxyanthranilate to 2-amino-3-carboxymuconate semialdehyde, which spontaneously cyclizes to quinolinate.
  Evidence for the pathway: by sequence model

Pathway: NAD(+) biosynthesis (cofactor biosynthesis) in Xanthomonas campestris pv. campestris (strain ATCC 33913 / DSM 3586 / NCPPB 528 / LMG 568 / P 25).
